# vacuolar protein sorting-associated protein 68
KEGG ortholog K29023
Symbol: VPS68
